A human disease entry

[Drugs]
  Triamcinolone acetonide
  Dexamethasone
  Hydrocortisone sodium succinate
  Prednisolone sodium phosphate
  Prednisone
  Methylprednisolone
  Methylprednisolone sodium succinate
  Methylprednisolone acetate
  Corticotropin
  Cortisone acetate
  Brepocitinib tosylate

This disease is Polymyositis and dermatomyositis.
KEGG disease H01604
Category: Musculoskeletal disease

Polymyositis (PM) and dermatomyositis (DM) are the two major forms of inflammatory muscle diseases. PM and DM, along with sporadic inclusion-body myositis (sIBM), belong to the heterogeneous group of the idiopathic inflammatory myopathies (IIMs), which are characterized by weakness and chronic inflammation of skeletal muscle. PM and DM differ in their clinical features, histopathology, response to treatment, and prognosis. Although their clinical pictures differ, they both present with symmetrical, proximal muscle weakness. PM is a term that was used traditionally to denote all IIMs that were not DM or sIBM, but it is now a controversial entity with questionable specificity. Traditionally, PM is described as presenting with weakness of the proximal muscles that evolves over weeks to months and affects adults, but rarely children. DM typically includes subacute progressive proximal muscle weakness and a skin rash. The disease mechanisms of PM and DM that cause muscle damage and dysfunction are not fully understood. However, because of the association with other autoimmune diseases, the presence of autoantibodies, and response to immunosuppressive medication, they are believed to be autoimmune in origin. Recent studies have highlighted the importance of the innate immune system and non-immune mechanisms and described novel adaptive immune-based pathways in the pathogenesis of PM and DM. Treatment of inflammatory myopathies is generally empirical. Corticosteroids still remain the agents of choice for the initial treatment, but their use is limited by the high frequency of side effects. In addition, as a substantial number of patients do not respond to glucocorticoids alone, additional agents such as immunosuppressants, immunomodulators, and more recently, biologics are commonly used in clinical practice.

[Classification]
  Human diseases in ICD-11 classification > 04 Diseases of the immune system > Nonorgan specific systemic autoimmune disorders > 4A41  Idiopathic inflammatory myopathy

[Comment]
  Autoantigen:
  HARS [HSA:3035] [KO:K01892]
  TARS [HSA:6897] [KO:K01868]
  AARS [HSA:16] [KO:K01872]
  GARS [HSA:2617] [KO:K01880]
  IARS [HSA:3376] [KO:K01870]
  NARS [HSA:4677] [KO:K01893]
  FARSA [HSA:2193] [KO:K01889]
  FARSB [HSA:10056] [KO:K01890]
  IFIH1 [HSA:64135] [KO:K12647]
  TRIM33 [HSA:51592] [KO:K08883]
  MORC3 [HSA:23515]
  SAE1 [HSA:10055] [KO:K10684]
  SAE2 [HSA:10054] [KO:K10685]

[Cross-references]
  ICD-11: 4A41.0 4A41.1
  MeSH: D017285 D003882

[References]
  Vermaak E et al. The evidence for immunotherapy in dermatomyositis and polymyositis: a systematic review. Clin Rheumatol 34:2089-95 (2015) doi:10.1007/s10067-015-3059-y
  Lahouti AH and Christopher-Stine L. Polymyositis and dermatomyositis: novel insights into the pathogenesis and potential therapeutic targets. Discov Med 19:463-70 (2015)
  Rayavarapu S et al. Idiopathic inflammatory myopathies: pathogenic mechanisms of muscle weakness. Skelet Muscle 3:13 (2013) PMID:23758833 [autoantigen, description]
  Findlay AR et al. An overview of polymyositis and dermatomyositis. Muscle Nerve 51:638-56 (2015) doi:10.1002/mus.24566
